MNXR144585: 5,10-Methylenetetrahydrofolate:tRNA-UpsiC (uracil-5-)-methyltransferase

Reaction: (6R)-5,10-methylene-5,6,7,8-tetrahydrofolate (MNXM1102150) + FADH2 (MNXM1105762) + tRNA containing uridine at position 54 (MNXM2439) = (6S)-5,6,7,8-tetrahydrofolate (MNXM1103936) + tRNA TpsiC (MNXM1104927) + FAD (MNXM1364149)
Not balanced or not checked.
EC numbers: 2.1.1.74 (methylenetetrahydrofolate--tRNA-(uracil(54)-C(5))-methyltransferase [NAD(P)H-oxidizing])

The same reaction in each source database:
- ModelSEED rxn06459 (5,10-Methylenetetrahydrofolate:tRNA-UpsiC (uracil-5-)-methyltransferase; (uracil-5-)-methyltransferase; 5,10-Methylenetetrahydrofolate:tRNA-UpsiC; R03704): 5-10-Methylenetetrahydrofolate + FADH2 + tRNA UpsiC = FAD + Tetrahydrofolate + tRNA TpsiC
